Organism: Homo sapiens

Regulation collected from pathway and interaction resources:
1. Binding partners, no direction known: ZBTB48 [HPRD, SPIKE; PMID 16189514]

Intercellular roles and location: ecm, extracellular, secreted, transmembrane

Target: LLCFC1
Identifier: Q96L11
Protein name: Sperm-oocyte fusion protein 1